Reaction: dTDP-L-oleandrose + Avermectin B1a aglycone <-> dTDP + Avermectin B1a monosaccharide (SABIO-RK)
Pathways: Biosynthesis of 12-, 14- and 16-membered macrolides; Biosynthesis of secondary metabolites; Metabolic pathways
KEGG Reaction: R06488